Reaction: NADP+ + sn-Glycerol 1-phosphate <-> Glycerone phosphate + H+ + NADPH (SABIO-RK)
Pathways: Biosynthesis of secondary metabolites; Glycerophospholipid metabolism
KEGG Reaction: R05680
MetaNetX Reaction: MNXR109760
Rhea Reaction: 21418

Aeropyrum pernix: sn-glycerol-1-phosphate dehydrogenase (EC 1.1.1.261).
  NADPH + H+ + Glycerone phosphate => sn-Glycerol 1-phosphate + NADP+; rate law Ordered Bi Bi; recombinant; pH 7, 65 °C; Kd(NADP+) 0.00103 ± 0.000128 M, Km(Glycerone phosphate) 8.2e-05 ± 9.7e-05 M, Km(NADPH) 0.000159 ± 5e-05 M, kcat 1.224 ± 0.1318 s^-1, Kd(NADPH) 0.00062 ± 0.000245 M, Kd(sn-Glycerol 1-phosphate) 0.0121 ± 0.00274 M
Aeropyrum pernix: sn-glycerol-1-phosphate dehydrogenase (EC 1.1.1.261), egsA (Q9YER2). Source: Kinetic study of sn-glycerol-1-phosphate dehydrogenase from the aerobic hyperthermophilic archaeon, Aeropyrum pernix K1 (PMID 11846799).
  Glycerone phosphate + H+ + NADPH => NADP+ + sn-Glycerol 1-phosphate; recombinant; pH 7, 65 °C; Km(Glycerone phosphate) 0.00029 ± 0.000128 M, concentration(Glycerone phosphate) 0 to 0.0021 M, kcat 0.7535 ± 0.2137 s^-1, concentration(NADPH) 0.00032 M
  H+ + NADPH + Glycerone phosphate => sn-Glycerol 1-phosphate + NADP+; recombinant; pH 7, 65 °C; concentration(NADPH) 0 to 0.00032 M, Km(NADPH) 4.4e-05 ± 2.2e-05 M, concentration(Glycerone phosphate) 0.004 M, kcat 0.7215 ± 0.08533 s^-1
Aeropyrum pernix: sn-glycerol-1-phosphate dehydrogenase (EC 1.1.1.261), egsA (Q9YER2). Source: Active site of Zn(2+)-dependent sn-glycerol-1-phosphate dehydrogenase from Aeropyrum pernix K1 (PMID 15876564).
  NADPH + Glycerone phosphate + H+ => sn-Glycerol 1-phosphate + NADP+; rate law Ordered Bi Bi; pH 8, 65 °C; kcat 1.507 ± 0.05017 s^-1, Km(Glycerone phosphate) 5e-05 ± 2e-05 M, Kd(NADPH) 0.000257 ± 2e-05 M, Km(NADPH) 8.6e-05 ± 1e-05 M
  Glycerone phosphate + H+ + NADPH => sn-Glycerol 1-phosphate + NADP+
  H+ + Glycerone phosphate + NADPH => sn-Glycerol 1-phosphate + NADP+
Homo sapiens: alcohol dehydrogenase (NADP+) (EC 1.1.1.2), AKR1A1 (P14550). Source: Reduction of trioses by NADPH-dependent aldo-keto reductases. Aldose reductase, methylglyoxal, and diabetic complications (PMID 1537826).
  NADPH + Glycerone phosphate + H+ => sn-Glycerol 1-phosphate + NADP+; tissue placenta; rate law Michaelis-Menten; pH 7, 25 °C; Km(Glycerone phosphate) 0.0597 M, kcat 5.583 s^-1, concentration(NADPH) 0.0001 M, kcat/Km(Glycerone phosphate) 93.33 M^-1 s^-1
Homo sapiens: aldehyde reductase (EC 1.1.1.21), AKR1B1 (P15121). Source: Reduction of trioses by NADPH-dependent aldo-keto reductases. Aldose reductase, methylglyoxal, and diabetic complications (PMID 1537826).
  Glycerone phosphate + H+ + NADPH => NADP+ + sn-Glycerol 1-phosphate; tissue placenta; rate law Michaelis-Menten; pH 7, 25 °C; concentration(NADPH) 0.0001 M, kcat/Km(Glycerone phosphate) 450 M^-1 s^-1, kcat 1.15 s^-1, Km(Glycerone phosphate) 0.0025 M
Methanothermobacter thermautotrophicus: sn-glycerol-1-phosphate dehydrogenase (EC 1.1.1.261), egsA (P72010). Source: Purification and properties of sn-glycerol-1-phosphate dehydrogenase from Methanobacterium thermoautotrophicum: characterization of the biosynthetic enzyme for the enantiomeric glycerophosphate backbone of ether polar lipids of Archaea (PMID 9348086).
  Glycerone phosphate + H+ + NADPH => sn-Glycerol 1-phosphate + NADP+; activated by K+; pH 7.4, 65 °C; concentration(NADPH) 0 to 0.00032 M, Vmax 0.00505 mol s^-1 g^-1, concentration(K+) 0.07 M, concentration(unknown compound) 1.833e-07 to 6.667e-07 M s^-1, Km(NADPH) 2.5e-05 M, Vmax/Km(NADPH) 0.202 l g^-1 s^-1, concentration(Glycerone phosphate) 0.0021 M
  Glycerone phosphate + NADPH + H+ => NADP+ + sn-Glycerol 1-phosphate; activated by K+; pH 7.4, 65 °C; concentration(NADPH) 0.00032 M, concentration(unknown compound) 1.833e-07 to 6.667e-07 M s^-1, Vmax 0.005383 mol s^-1 g^-1, Km(Glycerone phosphate) 0.00058 M, concentration(Glycerone phosphate) 0 to 0.0021 M, concentration(K+) 0.07 M
  NADP+ + sn-Glycerol 1-phosphate => H+ + Glycerone phosphate + NADPH; activated by K+; pH 7.4, 65 °C; Km(NADP+) 0.00027 M, Vmax 0.0003983 mol s^-1 g^-1, concentration(K+) 0.07 M, concentration(sn-Glycerol 1-phosphate) 0.049 M, concentration(NADP+) 0 to 0.005 M, concentration(unknown compound) 1.833e-07 to 6.667e-07 M s^-1
  NADP+ + sn-Glycerol 1-phosphate => NADPH + H+ + Glycerone phosphate; activated by K+; pH 7.4, 65 °C; concentration(NADP+) 0.005 M, concentration(K+) 0.07 M, concentration(unknown compound) 1.833e-07 to 6.667e-07 M s^-1, Km(sn-Glycerol 1-phosphate) 0.0048 M, concentration(sn-Glycerol 1-phosphate) 0 to 0.0083 M, Vmax 0.0002433 mol s^-1 g^-1
Sulfolobus tokodaii: sn-glycerol-1-phosphate dehydrogenase (EC 1.1.1.261), egsA (P58460). Source: Identification of sn-glycerol-1-phosphate dehydrogenase activity from genomic information on a hyperthermophilic archaeon, Sulfolobus tokodaii strain 7 (PMID 16428851).
  Glycerone phosphate + NADPH + H+ => sn-Glycerol 1-phosphate + NADP+; recombinant; pH 6.5, 65 °C; Km(Glycerone phosphate) 0.00047 M, concentration(NADPH) 0 to 0.00025 M, concentration(unknown compound) 0.91 mg/ml, Vmax 5.467e-07 mol s^-1 g^-1, Km(NADPH) 6.7e-05 M, concentration(Glycerone phosphate) 0 to 0.00167 M